Protein: Slc4a3 (solute carrier family 4 member 3)
Organism: Rattus norvegicus
Source: PhosphoSitePlus regulatory sites
Protein type: Membrane protein, integral; Membrane protein, multi-pass; Transporter; Transporter, SLC family
UniProt: P23348

Modified sites with a known effect (1):
- S67 phosphorylation: EKPSRSYsERDFEFH | function: activity, induced | note: SLC4A3 exchange activity, inhibits H/R-induced ROS production | PMID 11739292; 28677776
